# L-Ala-D/L-Glu epimerase (ycjG, b1325, UniProt P51981); also called AE epimerase, AEE

Organism: Escherichia coli K-12 MG1655
EC: 5.1.1.20
General function: Involved in cellular amino acid catabolic process
Specific function: Catalyzes the epimerization of L-Ala-D-Glu to L-Ala-L- Glu and has a role in the recycling of the murein peptide, of which L-Ala-D-Glu is a component. Is also able to catalyze the reverse reaction and the epimerization of all the L-Ala-X dipeptides, except L-Ala-L-Arg, L-Ala-L-Lys and L-Ala-L-Pro. Is also active with L-Gly-L-Glu, L-Phe-L-Glu, and L-Ser-L-Glu, but not with L-Glu-L-Glu, L-Lys-L-Glu, L-Pro-L-Glu, L-Lys-L-Ala, or D- Ala-D-Ala

## Reactions
L-Alanyl-D-glutamate <=> L-Alanine-L-glutamate (PMID 21988831)
L-Alanyl-D-glutamate => L-Alanyl-L-Glutamate (PMID 22102590)

## Metabolites
L-Ala-gamma-D-Glu; L-Alanine-L-glutamate; L-Alanyl-D-glutamate; L-Alanyl-L-Glutamate

## Gene Ontology
Function: catalytic activity
Process: cellular amino acid and derivative metabolic process; cellular amino acid catabolic process; cellular amino acid metabolic process; cellular metabolic process; metabolic process

## References
PMID 9097039, PMID 9278503, PMID 7499381, PMID 11747448, PMID 16738553, PMID 18535144, PMID 11747447